Pathway: L-arginine biosynthesis
Organism: Anoxybacillus flavithermus (strain DSM 21510 / WK1)

Class: Amino-acid biosynthesis

Sub-pathway: L-arginine from L-ornithine and carbamoyl phosphate
Step 1 of 3: Ornithine carbamoyltransferase, gene argF (Aflv_2146), UniProt B7GM02, EC 2.1.3.3
  carbamoyl phosphate + L-ornithine = L-citrulline + phosphate + H(+) [RHEA:19513]
  Location: Cytoplasm
  Function: Reversibly catalyzes the transfer of the carbamoyl group from carbamoyl phosphate (CP) to the N(epsilon) atom of ornithine (ORN) to produce L-citrulline.
  Evidence for the pathway: by sequence model
Step 2 of 3: Argininosuccinate synthase, gene argG (Aflv_0482), UniProt B7GGR4, EC 6.3.4.5
  L-citrulline + L-aspartate + ATP = 2-(N(omega)-L-arginino)succinate + AMP + diphosphate + H(+) [RHEA:10932]
  Location: Cytoplasm
  Evidence for the pathway: by sequence model
Step 3 of 3: Argininosuccinate lyase, gene argH (Aflv_0483), UniProt B7GGR5, EC 4.3.2.1
  2-(N(omega)-L-arginino)succinate = fumarate + L-arginine [RHEA:24020]
  Location: Cytoplasm
  Evidence for the pathway: by sequence model
